superpathway of lipid-dependent phytate biosynthesis

Organism: Arabidopsis thaliana
Source: AraCyc PMN 17

Reactions in order:
[lipid-dependent phytate biosynthesis II (via Ins(1,3,4)P₃)]
1. D-myo-inositol (1,3,4)-trisphosphate + ATP => H+ + D-myo-inositol (1,3,4,6)-tetrakisphosphate + ADP (EC 2.7.1.159; 2.7.1.133-RXN)
   enzyme: inositol-1,3,4-trisphosphate 5/6-kinase, encoded by AT4G08170; evidence: PMID 23595027
   enzyme: inositol-1,3,4-trisphosphate 5/6-kinase, encoded by AT4G33770, AT2G43980
   enzyme: Ins(1,3,4)P3 6-kinase, encoded by AT5G16760; evidence: PMID 9126335. Note: The Arabidopsis thaliana gene AT5g16760 encodes a protein with Ins(1,3,4) 5-/6-kinase activity. AtIpk1 was recombinantly expressed in E.coli and purified to test its substrate specificity. The enzyme was shown to use Ins(1,3,4)P3 as a substrate to produce Ins(1,3,4,5)P4 and Ins(1,3,4,6)P4 in a 3:1 ratio [PMID 9126335]. No evidence of the phosphorylation of Ins(1,4,5)P3, Ins(1,4)P2, Ins(1)P, Ins(2)P, Ins(3)P or cyclic Ins(1,2)P by the recombinant protein was found [PMID 9126335].
2. D-myo-inositol (1,3,4,6)-tetrakisphosphate + ATP => H+ + 1D-myo-inositol (1,2,3,4,6)-pentakisphosphate + ADP (EC 2.7.1; RXN-7185)
   enzyme: polyphosphate 2-kinase, encoded by IPK1 (AT5G42810); evidence: PMID 16107538. Note: The Arabidopsis thaliana gene IPK1 encodes a protein with inositol polyphosphate 2-kinase activity. AtIpk1 was recombinantly expressed in E.coli and purified to test its substrate specificity. In the Arabidopsis thaliana atipk1-1 mutants containing a T-DNA insertion in the IPK1 gene, seed phytate (InsP6) levels are reduced by 83% of that of wild-type Arabidopsis plants [PMID 16107538]. Interestingly, the levels of InsP6 precursors (InsP4 and InsP5) increased significantly leading to the production of a total amount of IPs similar to that of wild-type.
3. 1D-myo-inositol (1,2,3,4,6)-pentakisphosphate + ATP => H+ + phytate + ADP (EC 2.7.1.140; RXN-7186)
   enzyme: polyphosphate 5-kinase, encoded by IPK2β (AT5G61760); evidence: PMID 16107538, 12226109. Note: The Arabidopsis thaliana gene IPK2β encodes a protein with inositol polyphosphate 6-/3-/5-kinase activity. AtIpk2β's 6-/3-kinase activity is predominant, and this enzyme was shown to convert Ins(1,4,5)P3 to Ins(1,3,4,5,6)P5, predominantly via an Ins(1,4,5,6)P4 intermediate. This enzyme was also shown to display a novel 5-kinase activity towards Ins(1,3,4,6)P4 and Ins(1,2,3,4,6)P5 [PMID 12226109]. The protein was recombinantly expressed in E.coli and purified to test its substrate specificity. The enzyme was also shown to restore inositol polyphosphate production and the temperature-sensitive growth of ipk2Δ yeast mutant lacking but not that of yeast mutants ipk1Δ or kcs1Δ [PMID 12226109].
   enzyme: polyphosphate 5-kinase, encoded by IPK2α (AT5G07370); evidence: PMID 16107538, 12226109. Note: The Arabidopsis thaliana gene IPK2α encodes a protein with inositol polyphosphate 6-/3-/5-kinase activity. AtIpk2α 6-/3-kinase activity is predominant, and this enzyme was shown to convert Ins(1,4,5)P3 to Ins(1,3,4,5,6)P5, predominantly via an Ins(1,4,5,6)P4 intermediate. This enzyme was also shown to display a novel 5-kinase activity towards Ins(1,3,4,6)P4 and Ins(1,2,3,4,6)P5 [PMID 12226109]. The protein was recombinantly expressed in E.coli and purified to test its substrate specificity. The enzyme was also shown to restore inositol polyphosphate production and the temperature-sensitive growth of ipk2Δ yeast mutant lacking but not that of yeast mutants ipk1Δ or kcs1Δ [PMID 12226109].
4. D-myo-inositol (1,3,4)-trisphosphate + ATP <=> H+ + D-myo-inositol (1,3,4,5)-tetrakisphosphate + ADP (EC 2.7.1.159; 2.7.1.139-RXN)
   enzyme: inositol-1,3,4-trisphosphate 5/6-kinase, encoded by AT4G08170; evidence: PMID 23595027
   enzyme: inositol-1,3,4-trisphosphate 5/6-kinase, encoded by AT4G33770, AT2G43980
   enzyme: Ins(1,3,4)P3 5-kinase, encoded by AT5G16760; evidence: PMID 9126335. Note: The Arabidopsis thaliana gene AT5g16760 encodes a protein with Ins(1,3,4) 5-/6-kinase activity. AtIpk1 was recombinantly expressed in E.coli and purified to test its substrate specificity. The enzyme was shown to use Ins(1,3,4)P3 as a substrate to produce Ins(1,3,4,5)P4 and Ins(1,3,4,6)P4 in a 3:1 ratio [PMID 9126335]. No evidence of the phosphorylation of Ins(1,4,5)P3, Ins(1,4)P2, Ins(1)P, Ins(2)P, Ins(3)P or cyclic Ins(1,2)P by the recombinant protein was found [PMID 9126335].
5. D-myo-inositol (1,3,4,5)-tetrakisphosphate + ATP => H+ + D-myo-inositol 1,3,4,5,6-pentakisphosphate + ADP (EC 2.7.1.151; RXN-7184)
   enzyme: polyphosphate 6-kinase, encoded by IPK2β (AT5G61760); evidence: PMID 16107538, 12226109. Note: The Arabidopsis thaliana gene IPK2β encodes a protein with inositol polyphosphate 6-/3-/5-kinase activity. AtIpk2β's 6-/3-kinase activity is predominant, and this enzyme was shown to convert Ins(1,4,5)P3 to Ins(1,3,4,5,6)P5, predominantly via an Ins(1,4,5,6)P4 intermediate. This enzyme was also shown to display a novel 5-kinase activity towards Ins(1,3,4,6)P4 and Ins(1,2,3,4,6)P5 [PMID 12226109]. The protein was recombinantly expressed in E.coli and purified to test its substrate specificity. The enzyme was also shown to restore inositol polyphosphate production and the temperature-sensitive growth of ipk2Δ yeast mutant lacking but not that of yeast mutants ipk1Δ or kcs1Δ [PMID 12226109].
   enzyme: polyphosphate 6-kinase, encoded by IPK2α (AT5G07370); evidence: PMID 16107538, 12226109. Note: The Arabidopsis thaliana gene IPK2α encodes a protein with inositol polyphosphate 6-/3-/5-kinase activity. AtIpk2α 6-/3-kinase activity is predominant, and this enzyme was shown to convert Ins(1,4,5)P3 to Ins(1,3,4,5,6)P5, predominantly via an Ins(1,4,5,6)P4 intermediate. This enzyme was also shown to display a novel 5-kinase activity towards Ins(1,3,4,6)P4 and Ins(1,2,3,4,6)P5 [PMID 12226109]. The protein was recombinantly expressed in E.coli and purified to test its substrate specificity. The enzyme was also shown to restore inositol polyphosphate production and the temperature-sensitive growth of ipk2Δ yeast mutant lacking but not that of yeast mutants ipk1Δ or kcs1Δ [PMID 12226109].
6. D-myo-inositol (1,3,4,6)-tetrakisphosphate + ATP => H+ + D-myo-inositol 1,3,4,5,6-pentakisphosphate + ADP (EC 2.7.1.140; 2.7.1.140-RXN)
   enzyme: polyphosphate 5-kinase, encoded by IPK2β (AT5G61760); evidence: PMID 16107538, 12226109. Note: The Arabidopsis thaliana gene IPK2β encodes a protein with inositol polyphosphate 6-/3-/5-kinase activity. AtIpk2β's 6-/3-kinase activity is predominant, and this enzyme was shown to convert Ins(1,4,5)P3 to Ins(1,3,4,5,6)P5, predominantly via an Ins(1,4,5,6)P4 intermediate. This enzyme was also shown to display a novel 5-kinase activity towards Ins(1,3,4,6)P4 and Ins(1,2,3,4,6)P5 [PMID 12226109]. The protein was recombinantly expressed in E.coli and purified to test its substrate specificity. The enzyme was also shown to restore inositol polyphosphate production and the temperature-sensitive growth of ipk2Δ yeast mutant lacking but not that of yeast mutants ipk1Δ or kcs1Δ [PMID 12226109].
   enzyme: polyphosphate 5-kinase, encoded by IPK2α (AT5G07370); evidence: PMID 16107538, 12226109. Note: The Arabidopsis thaliana gene IPK2α encodes a protein with inositol polyphosphate 6-/3-/5-kinase activity. AtIpk2α 6-/3-kinase activity is predominant, and this enzyme was shown to convert Ins(1,4,5)P3 to Ins(1,3,4,5,6)P5, predominantly via an Ins(1,4,5,6)P4 intermediate. This enzyme was also shown to display a novel 5-kinase activity towards Ins(1,3,4,6)P4 and Ins(1,2,3,4,6)P5 [PMID 12226109]. The protein was recombinantly expressed in E.coli and purified to test its substrate specificity. The enzyme was also shown to restore inositol polyphosphate production and the temperature-sensitive growth of ipk2Δ yeast mutant lacking but not that of yeast mutants ipk1Δ or kcs1Δ [PMID 12226109].
   follows step 1
7. ATP + D-myo-inositol 1,3,4,5,6-pentakisphosphate => ADP + phytate + H+ (EC 2.7.1.158; RXN-7163)
   enzyme: inositol-pentakisphosphate 2-kinase, encoded by AT1G58643, AT1G22100, AT1G59312, AT1G58936, AT1G59171
   enzyme: polyphosphate 2-kinase, encoded by IPK1 (AT5G42810); evidence: PMID 16107538. Note: The Arabidopsis thaliana gene IPK1 encodes a protein with inositol polyphosphate 2-kinase activity. AtIpk1 was recombinantly expressed in E.coli and purified to test its substrate specificity. In the Arabidopsis thaliana atipk1-1 mutants containing a T-DNA insertion in the IPK1 gene, seed phytate (InsP6) levels are reduced by 83% of that of wild-type Arabidopsis plants [PMID 16107538]. Interestingly, the levels of InsP6 precursors (InsP4 and InsP5) increased significantly leading to the production of a total amount of IPs similar to that of wild-type.
   follows step 5
[lipid-dependent phytate biosynthesis I (via Ins(1,4,5)P₃)]
8. D-myo-inositol (1,4,5)-trisphosphate + ATP => H+ + D-myo-inositol (1,4,5,6)-tetrakisphosphate + ADP (EC 2.7.1.151; 2.7.1.151-RXN)
   enzyme: polyphosphate 6-kinase, encoded by IPK2β (AT5G61760); evidence: PMID 16107538, 12226109. Note: The Arabidopsis thaliana gene IPK2β encodes a protein with inositol polyphosphate 6-/3-/5-kinase activity. AtIpk2β's 6-/3-kinase activity is predominant, and this enzyme was shown to convert Ins(1,4,5)P3 to Ins(1,3,4,5,6)P5, predominantly via an Ins(1,4,5,6)P4 intermediate. This enzyme was also shown to display a novel 5-kinase activity towards Ins(1,3,4,6)P4 and Ins(1,2,3,4,6)P5 [PMID 12226109]. The protein was recombinantly expressed in E.coli and purified to test its substrate specificity. The enzyme was also shown to restore inositol polyphosphate production and the temperature-sensitive growth of ipk2Δ yeast mutant lacking but not that of yeast mutants ipk1Δ or kcs1Δ [PMID 12226109].
   enzyme: polyphosphate 6-kinase, encoded by IPK2α (AT5G07370); evidence: PMID 16107538, 12226109. Note: The Arabidopsis thaliana gene IPK2α encodes a protein with inositol polyphosphate 6-/3-/5-kinase activity. AtIpk2α 6-/3-kinase activity is predominant, and this enzyme was shown to convert Ins(1,4,5)P3 to Ins(1,3,4,5,6)P5, predominantly via an Ins(1,4,5,6)P4 intermediate. This enzyme was also shown to display a novel 5-kinase activity towards Ins(1,3,4,6)P4 and Ins(1,2,3,4,6)P5 [PMID 12226109]. The protein was recombinantly expressed in E.coli and purified to test its substrate specificity. The enzyme was also shown to restore inositol polyphosphate production and the temperature-sensitive growth of ipk2Δ yeast mutant lacking but not that of yeast mutants ipk1Δ or kcs1Δ [PMID 12226109].
9. D-myo-inositol (1,4,5,6)-tetrakisphosphate + ATP => H+ + D-myo-inositol 1,3,4,5,6-pentakisphosphate + ADP (EC 2.7.1.151; RXN-7162)
   enzyme: polyphosphate 3-kinase, encoded by IPK2β (AT5G61760); evidence: PMID 16107538, 12226109. Note: The Arabidopsis thaliana gene IPK2β encodes a protein with inositol polyphosphate 6-/3-/5-kinase activity. AtIpk2β's 6-/3-kinase activity is predominant, and this enzyme was shown to convert Ins(1,4,5)P3 to Ins(1,3,4,5,6)P5, predominantly via an Ins(1,4,5,6)P4 intermediate. This enzyme was also shown to display a novel 5-kinase activity towards Ins(1,3,4,6)P4 and Ins(1,2,3,4,6)P5 [PMID 12226109]. The protein was recombinantly expressed in E.coli and purified to test its substrate specificity. The enzyme was also shown to restore inositol polyphosphate production and the temperature-sensitive growth of ipk2Δ yeast mutant lacking but not that of yeast mutants ipk1Δ or kcs1Δ [PMID 12226109].
   enzyme: polyphosphate 3-kinase, encoded by IPK2α (AT5G07370); evidence: PMID 16107538, 12226109. Note: The Arabidopsis thaliana gene IPK2α encodes a protein with inositol polyphosphate 6-/3-/5-kinase activity. AtIpk2α 6-/3-kinase activity is predominant, and this enzyme was shown to convert Ins(1,4,5)P3 to Ins(1,3,4,5,6)P5, predominantly via an Ins(1,4,5,6)P4 intermediate. This enzyme was also shown to display a novel 5-kinase activity towards Ins(1,3,4,6)P4 and Ins(1,2,3,4,6)P5 [PMID 12226109]. The protein was recombinantly expressed in E.coli and purified to test its substrate specificity. The enzyme was also shown to restore inositol polyphosphate production and the temperature-sensitive growth of ipk2Δ yeast mutant lacking but not that of yeast mutants ipk1Δ or kcs1Δ [PMID 12226109].
10. D-myo-inositol (1,4,5,6)-tetrakisphosphate + ATP => H+ + D-myo-inositol (1,2,4,5,6)-pentakisphosphate + ADP (EC 2.7.1; RXN-7182)
   enzyme: polyphosphate 2-kinase, encoded by IPK1 (AT5G42810); evidence: PMID 16107538. Note: The Arabidopsis thaliana gene IPK1 encodes a protein with inositol polyphosphate 2-kinase activity. AtIpk1 was recombinantly expressed in E.coli and purified to test its substrate specificity. In the Arabidopsis thaliana atipk1-1 mutants containing a T-DNA insertion in the IPK1 gene, seed phytate (InsP6) levels are reduced by 83% of that of wild-type Arabidopsis plants [PMID 16107538]. Interestingly, the levels of InsP6 precursors (InsP4 and InsP5) increased significantly leading to the production of a total amount of IPs similar to that of wild-type.
   follows step 8

Genes (12): AT4G08170, AT4G33770, ITPK1, ITPK4, IPK1, IPK2BETA, IPK2a, AT1G58643, AT1G22100, AT1G59312, AT1G58936, AT1G59171

Identifier: PWY-4765
Pathway class: Cyclitol Biosynthesis
Sub-pathways: lipid-dependent phytate biosynthesis II (via Ins(1,3,4)P₃); lipid-dependent phytate biosynthesis I (via Ins(1,4,5)P₃)
